Rab3ip (MGI:MGI:105933)
Organism: Mus musculus
Type: Gene Ontology causal activity model

Other statements:
- Rab3ip (located in cytoplasm) [sequence orthology: GO_REF:0000008]
- Rab3ip (located in nucleus) [sequence orthology: GO_REF:0000008]